Enzyme: Mark2
Species: Rattus norvegicus
Database: iPTMnet
Note: the organism is that of the substrates

Substrates (phosphorylation sites) (1):
- Mark2 (microtubule affinity regulating kinase 2): S274 (UniProt); T275 (UniProt); T58 (UniProt); PMID 14517247
